MNXR195751: thioglucoside glucohydrolase

Reaction: sulfur (MNXM1107418) + D-glucose (MNXM1364061) + (indol-3-yl)acetonitrile (MNXM1746) + 2 H(+) (MNXM1) + sulfate (MNXM58) = glucobrassicin (MNXM1370104) + H2O (WATER)
Mass and charge balanced.
Compounds:
- sulfur (MNXM1107418; chebi:26833), S, charge 0, SMILES S
- D-glucose (MNXM1364061; chebi:4167), C6H12O6, charge 0, SMILES OC[C@H]1OC(O)[C@H](O)[C@@H](O)[C@@H]1O
- (indol-3-yl)acetonitrile (MNXM1746; chebi:17566), C10H8N2, charge 0, SMILES N#CCC1=CNC2=C1C=CC=C2
- H(+) (MNXM1; mnx:PROTON), H, charge 1, SMILES [H+]
- sulfate (MNXM58; chebi:16189), O4S, charge -2, SMILES O=S(=O)([O-])[O-]
- glucobrassicin (MNXM1370104; chebi:29028), C16H20N2O9S2, charge 0, SMILES O=S(=O)(O)ON=C(CC1=CNC2=CC=CC=C12)S[C@@H]1O[C@H](CO)[C@@H](O)[C@H](O)[C@H]1O
- H2O (WATER; mnx:WATER), H2O, charge 0, SMILES [H]O[H]
EC numbers: 3.2.1.147 (thioglucosidase)

The same reaction in each source database:
- KEGG R04094 (thioglucoside glucohydrolase): Glucobrassicin + H2O <=> 3-Indoleacetonitrile + D-Glucose + Sulfate + Sulfur
